Curated chemical-gene interactions, Comparative Toxicogenomics Database
Organism: Homo sapiens

The compound results in decreased activity of protein:
- NUAK1 (PMID 24171924)

Interactions in context:
- the compound inhibits the reaction [NUAK1 protein results in increased phosphorylation of and results in increased activity of PLK1 protein] (PMID 24785407)
- the compound inhibits the reaction [NUAK1 protein results in increased phosphorylation of PPP1R12A protein] (PMID 24171924)
- NUAK1 protein mutant form results in decreased susceptibility to the compound (PMID 24171924)

Effects on cell and tissue processes:
- the compound results in decreased cell population proliferation, in Bone and Bones, Cell Line, Tumor (PMID 24785407)
- the compound results in decreased mitotic cell cycle process, in Bone and Bones, Cell Line, Tumor (PMID 24785407)
- the compound results in decreased mitotic S phase, in Bone and Bones, Cell Line, Tumor (PMID 24785407)

Compound: HTH-01-015 (MeSH C586756)
